solute carrier family 22 (prostaglandin-specific organic anion transporter), member 22
KEGG ortholog K28446
Symbol: SLC22A22

## Genes in model organisms
- Rattus norvegicus (rat): Slc22a22
